Organism: Streptococcus pyogenes serotype M49 (strain NZ131)

Sub-pathway: XMP from xanthine
Step 1 of 1: Xanthine phosphoribosyltransferase, gene xpt (Spy49_0887), UniProt B5XLI3, EC 2.4.2.22
  XMP + diphosphate = xanthine + 5-phospho-alpha-D-ribose 1-diphosphate [RHEA:10800]
  Location: Cytoplasm
  Evidence for the pathway: by sequence model

Pathway: XMP biosynthesis via salvage pathway (purine metabolism) in Streptococcus pyogenes serotype M49 (strain NZ131).
